# D-Tryptophan
KEGG compound C00525

[Properties]
- Formula: C11H12N2O2
- Exact mass: 204.0899
- Mol weight: 204.22

[Reactions]
- Acetyl-CoA + D-Tryptophan <=> CoA + N-Acetyl-D-tryptophan (R02481, EC 2.3.1.34)
- Malonyl-CoA + D-Tryptophan <=> CoA + N2-Malonyl-D-tryptophan (R02482, EC 2.3.1.112)
- D-Tryptophan + Oxygen <=> N-Formyl-D-kynurenine (R07362, EC 1.13.11.52)
- D-Tryptophan + FADH2 + Cl- + Oxygen + H+ <=> 6-Chloro-D-tryptophan + FAD + 2 H2O (R12033, EC 1.14.19.59)

[Classification]
- Compounds with biological roles > Peptides > Amino acids > Other amino acids

[Cross-references]
- CAS: 153-94-6
- PubChem: 3808
- PDB-CCD: DTR[PDBj]
- NIKKAJI: J9.185E
